Proteins that act on one lipid class (a kind of Diradylglycerols), from SwissLipids.
SMILES: [*]OCC(CO[*])O[*]

Proteins acting on it or on its members in Homo sapiens (Human): PNPLA3 (1-acylglycerol-3-phosphate O-acyltransferase PNPLA3), PNPLA2 (Patatin-like phospholipase domain-containing protein 2), PNPLA4 (Patatin-like phospholipase domain-containing protein 4), PNPLA5 (Patatin-like phospholipase domain-containing protein 5), ABHD2 (Monoacylglycerol lipase ABHD2)
Proteins acting on it or on its members in Saccharomyces cerevisiae (strain ATCC 204508 / S288c) (Baker's yeast): TGL4 (Triacylglycerol lipase 4), TGL3 (Triacylglycerol lipase 3), YPR147C (Lipid droplet-associated triacylglycerol lipase)

Together, these records describe Diacylglycerol.